Fur - Bacteroidaceae
Bacteroidaceae, RegPrecise 3

Biological process: Iron homeostasis
Effector: Iron ion, (Fe2+)
Regulator family: FUR
Regulator type: Transcription factor
Regulation mode: repressor
Genomes: Bacteroides thetaiotaomicron VPI-5482 (1 genes); Bacteroides fragilis NCTC 9343 (2 genes); Bacteroides ovatus ATCC 8483 (2 genes); Bacteroides uniformis ATCC 8492 (2 genes); Bacteroides vulgatus ATCC 8482 (1 genes); Bacteroides stercoris ATCC 43183 (2 genes); Bacteroides eggerthii DSM 20697 (2 genes); Bacteroides dorei DSM 17855 (1 genes); Bacteroides plebeius DSM 17135 (2 genes); Bacteroides cellulosilyticus DSM 14838 (2 genes); Bacteroides coprophilus DSM 18228 (1 genes)
Most common sites: ATTTAAAAACATTCTAAAT, ATTTAAAAACAATCTAAAT, ATTTAAAAACGATCTAAAT

Regulated gene orthologs, most conserved first:
- feoB (Ferrous iron transport protein B): 11 of 11 genomes (BT1592, BF1353, BACOVA_04334, BACUNI_04461, BVU_2887, BACSTE_00321, BACEGG_01631, BACDOR_04439, BACPLE_02228, BACCELL_04006, BACCOPRO_00375)
- BF1354 (hypothetical protein): 7 of 11 genomes (BF1354, BACOVA_04333, BACUNI_04460, BACSTE_00320, BACEGG_01632, BACPLE_02227, BACCELL_04007)
